ALPI (alkaline phosphatase, intestinal)
Signalling relations curated in SPIKE. Organism: Homo sapiens.

- Upstream: FOXO1 regulates (effect not stated) ALPI by transcription regulation [Hatta 2002, PMID 11786925]
- Interacts with: EIF4A2 (IP) [PMID 17353931]